Disease: Senior-Loken syndrome
KEGG disease H00538
Category: Congenital malformation

Senior-Loken syndrome is a rare disorder that combines nephronophthisis and retinitis pigmentosa.

Genes
* (SLSN1) NPHP1 (nephrocystin 1)
* (SLSN4) NPHP4 (nephrocystin 4)
* (SLSN5) IQCB1 (IQ motif containing B1)
* (SLSN6) CEP290 (centrosomal protein 290)
* (SLSN7) SDCCAG8 (SHH signaling and ciliogenesis regulator SDCCAG8)
* (SLSN8) WDR19 (WD repeat domain 19)
* (SLSN9) TRAF3IP1 (TRAF3 interacting protein 1)

Parent group
* Joubert syndrome and related disorders
* Nephronophthisis

Classification
* Human diseases in ICD-11 classification > 16 Diseases of the genitourinary system > Diseases of the urinary system > Cystic or dysplastic kidney disease > GB83  Nephronophthisis

Cross-references
* ICD-11: GB83
* MeSH: C537580 C563763
* OMIM: 266900 606996 609254 610189 613615 616307 616629

References
* Bergmann C. Educational paper: ciliopathies. Eur J Pediatr 171:1285-300 (2012) doi:10.1007/s00431-011-1553-z
* Adams NA et al. The retinal ciliopathies. Ophthalmic Genet 28:113-25 (2007) doi:10.1080/13816810701537424
* Caridi G et al. Renal-retinal syndromes: association of retinal anomalies and recessive nephronophthisis in patients with homozygous deletion of the NPH1 locus. Am J Kidney Dis 32:1059-62 (1998) PMID:9856524 [SLSN1]
* Schuermann MJ et al. Mapping of gene loci for nephronophthisis type 4 and Senior-Loken syndrome, to chromosome 1p36. Am J Hum Genet 70:1240-6 (2002) PMID:11920287 [SLSN4]
* Otto EA et al. Nephrocystin-5, a ciliary IQ domain protein, is mutated in Senior-Loken syndrome and interacts with RPGR and calmodulin. Nat Genet 37:282-8 (2005) PMID:15723066 [SLSN5]
* Helou J et al. Mutation analysis of NPHP6/CEP290 in patients with Joubert syndrome and Senior-Loken syndrome. J Med Genet 44:657-63 (2007) PMID:17617513 [SLSN6]
* Otto EA et al. Candidate exome capture identifies mutation of SDCCAG8 as the cause of a retinal-renal ciliopathy. Nat Genet 42:840-50 (2010) PMID:20835237 [SLSN7]
* Coussa RG et al. WDR19: an ancient, retrograde, intraflagellar ciliary protein is mutated in autosomal recessive retinitis pigmentosa and in Senior-Loken syndrome. Clin Genet 84:150-9 (2013) PMID:23683095 [SLSN8]
* Bizet AA et al. Mutations in TRAF3IP1/IFT54 reveal a new role for IFT proteins in microtubule stabilization. Nat Commun 6:8666 (2015) PMID:26487268 [SLSN9]
